Reaction: 4-Carboxymethyl-4-methylbut-2-en-1,4-olide <-> 3-Methyl-cis,cis-hexadienedioate (SABIO-RK)